Reaction: NADH + (6R)-dehydrovomifoliol + H(+) = (6S,9R)-vomifoliol + NAD(+)
Mass and charge balanced.

The same reaction in each source database:
- MetaCyc: (6S,9R)-vomifoliol + NAD+ => (6R)-dehydrovomifoliol + NADH + H+
- ModelSEED: NAD + Vomifoliol = NADH + H+ + (+-)-6-hydroxy-3-oxo-alpha-ionone

Names: vomifoliol dehydrogenase; VOMIFOLIOL-4-DEHYDROGENASE-RXN.c; vomifoliol 4'-dehydrogenase; vomifoliol:NAD+ 4'-oxidoreductase; vomifoliol:NAD+ oxidoreductase
EC numbers: 1.1.1.221 (vomifoliol dehydrogenase)
Source identifiers: MetaCyc VOMIFOLIOL-4-DEHYDROGENASE-RXN, ModelSEED rxn27443
MetaNetX MNXR124098
